Curated chemical-gene interactions, Comparative Toxicogenomics Database
Organism: Mus musculus

Effects on cell and tissue processes:
- the compound results in decreased cell population proliferation, in Breast, Cell Line, Tumor (PMID 21548569)

Compound: 3-(2-(3-(1-adamantyl)-4-hydroxyphenyl)-5-pyrimidinyl)-2-propenoic acid (MeSH C556168)
